Type: protein
Organism: Homo sapiens

Targets:
1. [this protein] up-regulates the quantity of CSNK1A1 by binding. PMID 29789297
2. [this protein] up-regulates the quantity of CSNK1A1L by binding. PMID 29789297

Regulator: FAM83C
Identifier: Q9BQN1
Protein name: Scaffolding CK1 anchoring protein C